anandamide biosynthesis II (MetaCyc pathway; reactions matched in BKMS-react)

1. 1-arachidonoyl-2-acyl-sn-glycerol + CDP-choline = 1-arachidonoyl-2-acyl-sn-glycero-3-phosphocholine + CMP + H+
   enzyme: diacylglycerol cholinephosphotransferase (EC 2.7.8.2) [Homo sapiens CEPT1, CHPT1; Mus musculus Cept1, Chpt1; Saccharomyces cerevisiae S288C CPT1, EPT1; Arabidopsis thaliana AAPT1, AAPT2]
   note: natural substrates, generic
   ids: MetaCyc RXN-20511
2. acyl-CoA + 1-arachidinoyl-sn-glycerol 3-phosphate = 1-arachidonoyl-2-acyl-sn-glycerol 3-phosphate + coenzyme A
   enzyme: 1-acylglycerol-3-phosphate O-acyltransferase (EC 2.3.1.51) [Homo sapiens ABHD5, GPAT2, GPAT3, LCLAT1, MBOAT2, LPCAT1, LPCAT2, AGPAT1, AGPAT2, AGPAT3, AGPAT4, AGPAT5; Mus musculus Abhd5, Gpat2, Gpat3, Lclat1, Lpcat1, Lpcat2, Agpat1, Agpat2, Agpat3, Agpat4, Agpat5, Pnpla3; Saccharomyces cerevisiae S288C ALE1, ICT1, LOA1, SLC1; Escherichia coli K-12 plsC, yihG; Arabidopsis thaliana At4g24160, LPAT1, LPAT2, LPAT3, LPAT4, LPAT5, LPEAT1]
   note: natural substrates, generic
   ids: MetaCyc RXN-20512
3. arachidonoyl-CoA + sn-glycerol 3-phosphate = 1-arachidinoyl-sn-glycerol 3-phosphate + coenzyme A
   enzyme: glycerol-3-phosphate 1-O-acyltransferase (EC 2.3.1.15) [Homo sapiens GPAM, GPAT2, GPAT3, GPAT4; Mus musculus Gpam, Gpat2, Gpat3, Gpat4; Saccharomyces cerevisiae S288C SCT1, GPT2; Escherichia coli K-12 plsB, plsY; Arabidopsis thaliana GPAT1, GPAT2, GPAT3, GPAT5, GPAT7, GPAT8, GPAT9, ATS1]
   note: natural substrates
   ids: MetaCyc RXN-20513
4. 1-arachidonoyl-2-acyl-sn-glycero-3-phosphocholine + plasmenylethanolamine = N-(arachidonoyl)ethanolamine plasmalogen + 1-lysophosphatidylcholine + H+
   enzyme:  (EC 2.3.1.M82)
   note: natural substrates, generic
   ids: MetaCyc RXN-20563
5. 1-arachidonoyl-2-acyl-sn-glycerol 3-phosphate + H2O = 1-arachidonoyl-2-acyl-sn-glycerol + phosphate
   enzyme: phosphatidate phosphatase (EC 3.1.3.4) [Homo sapiens LPIN1, LPIN2, LPIN3, PLPP1, PLPP2, PLPP3, PLPP4, PLPP5; Mus musculus Lpin1, Lpin2, Lpin3, Plpp1, Plpp2, Plpp3, Plpp4, Plpp5; Saccharomyces cerevisiae S288C APP1, DPP1, LPP1, PAH1; Escherichia coli K-12 pgpB; Arabidopsis thaliana PAH1, PAH2]
   note: natural substrates, generic
   ids: MetaCyc RXN-20514
6. N-(arachidonoyl)ethanolamine plasmalogen + H2O = 2-lyso-(N-arachidonoyl)ethanolamine plasmalogen + fatty acid + H+
   enzyme: phospholipase A2 (EC 3.1.1.4) [Homo sapiens ABHD3, PLA2G1B, PLA2G4A, PLA2G4B, PLA2G4C, PLA2G4D, PLA2G4E, PLA2G4F, PLA2G3, PLA2G5, PLA2G2A, PLA2G2D; Mus musculus Abhd3, Pla2g1b, Pla2g4a, Pla2g4b, Pla2g4c, Pla2g4d, Pla2g4e, Pla2g4f, Pla2g3, Pla2g5, Pla2g2a, Pla2g2c; Saccharomyces cerevisiae S288C LPL1; Escherichia coli K-12 pldA; Arabidopsis thaliana PLA2-ALPHA, PLA2-BETA, PLA2-GAMMA, PLA2-DELTA]
   note: natural substrates
   ids: MetaCyc RXN-20552
7. N-(arachidonoyl)ethanolamine plasmalogen + H2O = 2-acyl-1-Z-alk-1-enyl-sn-glycerol 3-phosphoate + anandamide + H+
   enzyme: N-acetylphosphatidylethanolamine-hydrolysing phospholipase D (EC 3.1.4.54) [Homo sapiens NAPEPLD; Mus musculus Napepld; Saccharomyces cerevisiae S288C FMP30]
   note: natural substrates, generic
   ids: MetaCyc RXN-20553
8. 2-lyso-(N-arachidonoyl)ethanolamine plasmalogen + H2O = 1-O-(alk-1-enyl)-sn-3-phosphoglycerol + anandamide + H+
   enzyme: alkylglycerophosphoethanolamine phosphodiesterase (EC 3.1.4.39) [Homo sapiens ENPP2; Mus musculus Enpp2]
   note: natural substrates
   ids: MetaCyc RXN-20551
Gene names in square brackets are Swiss-Prot proteins with that EC number.